Organism: Homo sapiens

Regulation collected from pathway and interaction resources:
1. Signalling regulators without a cited paper, each activates [this gene product]: PRKG1 [KEGG]
2. Signalling regulators without a cited paper, each acts on [this gene product]: PTK2 [PhosphoPoint]
3. E2F4 (Transcription factor E2F4) regulates transcription of [this gene product] [HTRIdb; PMID 17531812]
4. FOXP3 (Forkhead box protein P3) regulates transcription of [this gene product] [HTRIdb; PMID 20554955]
5. NFKB1 (Nuclear factor NF-kappa-B p105 subunit) induces transcription of [this gene product] [RegNetwork, TRED, TRRUST, DoRothEA confidence A; PMID 9030974]
6. Binding partners, no direction known: [this gene product] [HINT, HPRD; PMID 11439087, 11866528]

Intercellular roles and location: cell surface, extracellular, intracellular, peripheral, plasma membrane, plasma membrane peripheral

Target: BST1
Identifier: Q10588
Protein name: ADP-ribosyl cyclase/cyclic ADP-ribose hydrolase 2